# ssc-miR-218-5p

Organism: Sus scrofa
Source: miRTarBase
Content: experimentally tested microRNA to target interactions; genes are those of the organism named

Repressed targets with strong evidence (1):
- SOCS3 (suppressor of cytokine signaling 3): Luciferase reporter assay, RNA-seq, qRT-PCR, Western blotting (site CGUGGCACAUGGCACAAGCACAAA); PMID 33438013
